Terpenoid biosynthesis in Sorghum bicolor (Sorghum) (Sorghum vulgare)

Class: Secondary metabolite biosynthesis

Member: Zingiberene synthase, gene TPS1 (Sb07g004470), UniProt C5YHH7, EC 4.2.3.65
  (2E,6E)-farnesyl diphosphate = alpha-zingiberene + diphosphate [RHEA:28643] PMID:21880075
  Cofactors: Mg(2+), Mn(2+)
  Location: Cytoplasm
  Function: Sesquiterpene synthase converting farnesyl diphosphate into two major products, zingiberene > beta-sesquiphellandrene, and five minor products, 7-epi-sesquithujene, sesquisabinene A, (E)-alpha-bergamotene, (E)-beta-farnesene and beta-bisabolene. Can also accept geranyl diphosphate as substrate, producing nine monoterpenes, with myrcene, limonene and alpha-terpinolene as the major products.
Member: Beta-sesquiphellandrene synthase, gene TPS2 (Sb07g004485), UniProt C5YHI2, EC 4.2.3.123
  (2E,6E)-farnesyl diphosphate = beta-sesquiphellandrene + diphosphate [RHEA:32699] PMID:21880075
  Cofactors: Mg(2+), Mn(2+)
  Location: Cytoplasm
